TBCD (tubulin folding cofactor D)
Signalling relations curated in SPIKE. Organism: Homo sapiens.

- Interacts with: SMAD9 (IP) [PMID 15231748, 16189514]; ARL2 [PMID 18588884]; DEXI (Y2H) [PMID 16169070]; IKBKG [PMID 14743216]; XRCC6 (IP) [PMID 16169070]; TUBB2A (IP) [PMID 16189514]; ARL3 [PMID 18588884]